bicalutamide
Chrysemys picta, Comparative Toxicogenomics Database, MeSH C053541

Interactions in context:
- bicalutamide inhibits the reaction [[6-fluorotestosterone co-treated with Norgestrel] binds to and results in increased activity of AR protein] (PMID 33049310)
- bicalutamide binds to and results in increased activity of ESR1 protein (PMID 33049310)
- bicalutamide binds to and results in increased activity of THRA protein (PMID 33049310)
